Tribulus fruit (JP18)
KEGG drug D06738

Properties:
  Source: Tribulus terrestris
  Component: Terrestriamide, Kaempferol, Tribuloside, Astragalin, Harmine, Harmane, Essential oil, Saponin, Kampferol, Tannin, Fatty oil

Efficacy:
  Sedative

Classification:
  Therapeutic category of drugs in Japan > 5  Crude drugs and Chinese medicine formulations > 51  Crude drugs > 510  Crude drugs > 5100  Crude drugs
  Risk category of Japanese OTC drugs > Second-class OTC drugs > Crude drugs > Tribulus fruit
  Risk category of Japanese OTC drugs > Third-class OTC drugs > Crude drugs > Tribulus fruit
  Traditional Chinese Medicine in Japan > Crude drugs > Drugs for Qi > Sedative drugs
  Crude drugs > Dicot plants: rosids > Zygophyllaceae (creosote-bush family)
  Drugs listed in the Japanese Pharmacopoeia > Crude drugs

Comment:
  Zygophyllaceae (creosote-bush family) Tribulus fruit
  Major component: Kaempferol
  Therapeutic category: 5100
  Product: D06738<JP>

Cross-references:
  PubChem: 47208389
